Precursor Z (cpd19505) in ModelSEED biochemistry

formula C10H13N5O8P, charge -1, mass 363.0; SMILES Nc1nc2c(c(=O)[nH]1)N[C@@H]1[C@H](N2)O[C@@H]2COP(=O)([O-])O[C@@H]2C1(O)O; InChIKey CZAKJJUNKNPTTO-AJFJRRQVSA-M

Synonyms: 8-amino-2,12,12-trihydroxy-4,4a,5a,6,9,10,11,11a,12,12a-decahydro-[1,3,2]dioxaphosphinino[4',5':5,6]pyrano[3,2-g]pteridine 2-oxide; 8-amino-2,12,12-trihydroxy-4a,5a,6,9,11,11a,12,12a-octahydro[1,3,2]dioxaphosphinino[4',5':5,6]pyrano[3,2-g]pteridin-10(4H)-one 2-oxide; Cyclic pyranopterin monophosphate; Cyclic pyranopterin phosphate; cPMP; cyclic pyranopterin monophosphate; cyclic pyranopterin phosphate; precursor-Z

KEGG C18239; MetaCyc PRECURSOR-Z

Formed in:
- H2O + GTP <=> PPi + Precursor Z (rxn16231, EC 4.1.99.18)
- H2O + (8S)-3',8-cyclo-7,8-dihydroguanosine 5'-triphosphate <=> PPi + Precursor Z (rxn45996, EC 4.6.1.17)
Consumed in:
- 2 S-donor + Precursor Z <=> Molybdopterin (rxn16232)
- H2O + Precursor Z + 2 Thiocarboxylated-MPT-synthases <=> Molybdopterin + 2 MPT-Synthases (rxn24830, EC 2.8.1.12)
- Precursor Z + MONOMER0-4125 <=> Molybdopterin + EG11597-MONOMER (rxn28627)
- H2O + Precursor Z + 2 Thiocarboxylated-MPT-synthases <=> 4 H+ + Molybdopterin + 2 Thi-S (rxn41896, EC 2.8.1.12)
- H2O + Precursor Z + 2 SAMP-C-Terminal-thiol <=> 4 H+ + Molybdopterin + 2 N-Alkylglycine (rxn43123)